fatty acid oxidation

Organism: Pseudomonas aeruginosa PAO1
Source: PAMDB

Proteins:
3-ketoacyl-CoA thiolase (fadA, PA3013); Fatty acid oxidation complex subunit alpha (fadB, PA3014)

Metabolites:
Coenzyme A; NADH; Water; Pyrophosphate; (2E)-Dodecenoyl-CoA; Eicosanoyl-CoA; Adenosine monophosphate; Hydrogen Ion; Adenosine triphosphate; NAD; 4-(Glutamylamino) butanoate; Acetyl-CoA